GSK1210151A
Homo sapiens, Comparative Toxicogenomics Database, MeSH C568713

GSK1210151A results in decreased expression of mRNA:
- ACTA2, CO4A1, COL1A1, COL1A2, COL5A1, FBN1, FN1, ICAM1, ICAM2, ITGA1, ITGA4, ITGA5, ITGB1, ITGB5, LOX, LOXL1, LOXL2, MAP3K1, MYD88, PDGFA, PDGFB, PDGFC, PDGFRB, PLAT, PLAU, THBS1, THBS2, TIMP1 (PMID 26644586)
- AURKB, BIRC5, CCNB1, FOXM1, PLK1 (PMID 26877780)
- CA9, ACKR3, VEGFA (PMID 27292261)
- MYC, MYCL (PMID 27276402)
- MYCN (PMID 24952595)

GSK1210151A results in decreased expression of protein:
- AURKB, BIRC5, CCNB1, FOXM1, PLK1 (PMID 26877780)
- CDK4, CDK6 (PMID 26254443)
- MYC (PMID 23792448)

GSK1210151A results in increased expression of protein:
- CDKN1B, HEXIM1 (PMID 26254443)
- NFKBIA (PMID 25049379)
- TP53INP1 (PMID 24952595)

GSK1210151A results in increased expression of mRNA:
- EPAS1, PFKFB3 (PMID 27292261)
- TP53INP1 (PMID 24952595)

Interactions in context:
- GSK1210151A inhibits the reaction [TGFB1 protein results in increased expression of ACTA2 mRNA] (PMID 26644586)
- GSK1210151A results in decreased phosphorylation of and results in decreased expression of BTK protein (PMID 26254443)
- GSK1210151A inhibits the reaction [Oxygen deficiency results in increased expression of CA9 mRNA] (PMID 27292261)
- GSK1210151A inhibits the reaction [TGFB1 protein results in increased expression of COL1A1 mRNA] (PMID 26644586)
- GSK1210151A inhibits the reaction [TGFB1 protein results in increased expression of COL1A2 mRNA] (PMID 26644586)
- GSK1210151A inhibits the reaction [TGFB1 protein results in increased expression of COL5A1 mRNA] (PMID 26644586)
- GSK1210151A inhibits the reaction [Oxygen deficiency results in increased expression of CXCR7 mRNA] (PMID 27292261)
- GSK1210151A inhibits the reaction [TGFB1 protein results in increased expression of FBN1 mRNA] (PMID 26644586)
- GSK1210151A inhibits the reaction [TGFB1 protein results in increased expression of FN1 mRNA] (PMID 26644586)
- GSK1210151A inhibits the reaction [TGFB1 protein results in increased expression of ICAM1 mRNA] (PMID 26644586)
- GSK1210151A inhibits the reaction [TGFB1 protein results in increased expression of ICAM2 mRNA] (PMID 26644586)
- GSK1210151A inhibits the reaction [TGFB1 protein results in increased expression of ITGA1 mRNA] (PMID 26644586)
- GSK1210151A inhibits the reaction [TGFB1 protein results in increased expression of ITGA4 mRNA] (PMID 26644586)
- GSK1210151A inhibits the reaction [TGFB1 protein results in increased expression of ITGA5 mRNA] (PMID 26644586)
- GSK1210151A inhibits the reaction [TGFB1 protein results in increased expression of ITGB5 mRNA] (PMID 26644586)
- GSK1210151A inhibits the reaction [Oxygen deficiency results in increased expression of LOX mRNA] (PMID 27292261)
- GSK1210151A inhibits the reaction [TGFB1 protein results in increased expression of LOX mRNA] (PMID 26644586)
- GSK1210151A inhibits the reaction [TGFB1 protein results in increased expression of LOXL1 mRNA] (PMID 26644586)
- GSK1210151A inhibits the reaction [TGFB1 protein results in increased expression of LOXL2 mRNA] (PMID 26644586)
- GSK1210151A inhibits the reaction [Oxygen deficiency results in increased expression of MYC mRNA] (PMID 27292261)
- MYC protein affects the susceptibility to GSK1210151A (PMID 23792448)
- [Oxygen deficiency co-treated with GSK1210151A] results in decreased expression of MYC mRNA (PMID 27292261)
- GSK1210151A inhibits the reaction [TGFB1 protein results in increased expression of MYD88 mRNA] (PMID 26644586)
- GSK1210151A inhibits the reaction [TGFB1 protein results in increased expression of PDGFA mRNA] (PMID 26644586)
- GSK1210151A inhibits the reaction [TGFB1 protein results in increased expression of PDGFB mRNA] (PMID 26644586)
- GSK1210151A inhibits the reaction [TGFB1 protein results in increased expression of PDGFC mRNA] (PMID 26644586)
- GSK1210151A inhibits the reaction [TGFB1 protein results in increased expression of PDGFRB mRNA] (PMID 26644586)
- GSK1210151A promotes the reaction [Oxygen deficiency results in increased expression of PFKFB3 mRNA] (PMID 27292261)
- GSK1210151A inhibits the reaction [TGFB1 protein results in increased expression of PLAT mRNA] (PMID 26644586)
- GSK1210151A inhibits the reaction [TGFB1 protein results in increased expression of PLAU mRNA] (PMID 26644586)
- GSK1210151A inhibits the reaction [TGFB1 protein results in increased expression of THBS1 mRNA] (PMID 26644586)
- GSK1210151A inhibits the reaction [TGFB1 protein results in increased expression of THBS2 mRNA] (PMID 26644586)
- GSK1210151A inhibits the reaction [TGFB1 protein results in increased expression of TIMP1 mRNA] (PMID 26644586)
- GSK1210151A inhibits the reaction [Oxygen deficiency results in increased expression of TMEM45A mRNA] (PMID 27292261)
- GSK1210151A promotes the reaction [Oxygen deficiency results in increased expression of VEGFA mRNA] (PMID 27292261)

Effects on cell and tissue processes:
- GSK1210151A promotes the reaction [ponatinib results in increased apoptotic process], in Blood, Cell Line, Tumor (PMID 25053825)
- GSK1210151A results in increased apoptotic process, in Blood, Cell Line, Tumor (PMID 24435446, 25053825)
- GSK1210151A results in increased apoptotic process, in Lymphocytes, Cell Line, Tumor (PMID 26254443)
- Panobinostat promotes the reaction [GSK1210151A results in increased apoptotic process], in Blood, Cell Line, Tumor (PMID 24435446)
- ponatinib promotes the reaction [GSK1210151A results in increased apoptotic process], in Blood, Cell Line, Tumor (PMID 25053825)
- GSK1210151A results in increased cell death, in Thyroid Gland, Cell Line, Tumor (PMID 26911376)
- GSK1210151A results in decreased cell population proliferation, in Lymphocytes, Cell Line, Tumor (PMID 23792448)
- GSK1210151A results in decreased cell population proliferation, in B-Lymphocytes, Cell Line, Tumor (PMID 25049379)
- GSK1210151A results in decreased cell population proliferation, in Blood, Cell Line, Tumor (PMID 25049379, 27276402)
- GSK1210151A results in decreased cell population proliferation, in Bone and Bones, Tumor Cells, Cultured (PMID 25944566)
- GSK1210151A results in decreased cell population proliferation, in Bone and Bones, Cell Line, Tumor (PMID 25944566)
- GSK1210151A results in decreased cell population proliferation, in Ovary, Cell Line, Tumor (PMID 26877780)
- GSK1210151A results in increased negative regulation of mitotic cell cycle, in Lymphocytes, Cell Line, Tumor (PMID 23792448)
- GSK1210151A results in increased negative regulation of mitotic cell cycle, in Ovary, Cell Line, Tumor (PMID 26877780)
- GSK1210151A results in increased negative regulation of mitotic cell cycle, in Blood, Cell Line, Tumor (PMID 27276402)
- bryostatin 1 promotes the reaction [GSK1210151A results in increased release from viral latency], in Cell Line, Transformed (PMID 26225566)
- GSK1210151A results in increased release from viral latency, in Cell Line, Transformed (PMID 26225566)
- prostratin promotes the reaction [GSK1210151A results in increased release from viral latency], in Cell Line, Transformed (PMID 26225566)
